Reaction: Phosphatidylglycerol(1-) (MNXM725994) [side 1] = Phosphatidylglycerol(1-) (MNXM725994) [side 2]
Mass and charge balanced. Transport between compartments.
Compounds:
- Phosphatidylglycerol(1-) (MNXM725994; biggM:pglyc_cho), C8H12O10P*2, charge -1, SMILES [*]C(=O)OCC(COP(=O)([O-])OCC(O)CO)OC([*])=O

The same reaction in each source database:
- BiGG: Phosphatidylglycerol(1-) [model boundary] = Phosphatidylglycerol(1-) [extracellular]
- BiGG: Phosphatidylglycerol(1-) [cytosol] = Phosphatidylglycerol(1-) [extracellular]

Names: Phosphatidylglycerol (cho) exchange; Phosphatidylglycerol transport

Source identifiers: BiGG EX_pglyc_cho_e, BiGG PGLYCt_cho
MetaNetX MNXR102545
